Reaction: NADH + Aldose = Alditol + NAD(+)
Not balanced or not checked.
Compounds:
- NADH (MNXM10; chebi:57945), C21H27N7O14P2, charge -2, SMILES NC(=O)C1=CN([C@@H]2O[C@H](COP(=O)([O-])OP(=O)([O-])OC[C@H]3O[C@@H](N4C=NC5=C4N=CN=C5N)[C@H](O)[C@@H]3O)[C@@H](O)[C@H]2O)C=CC1
- Aldose (MNXM733552; keggC:C01370), C2H3O2*, charge 0, SMILES [*]C(O)C=O
- Alditol (MNXM740826; keggC:C00717), C2H5O2*, charge 0, SMILES [*]C(O)CO
- NAD(+) (MNXM8; chebi:57540), C21H26N7O14P2, charge -1, SMILES NC(=O)C1=CC=C[N+]([C@@H]2O[C@H](COP(=O)([O-])OP(=O)([O-])OC[C@H]3O[C@@H](N4C=NC5=C4N=CN=C5N)[C@H](O)[C@@H]3O)[C@@H](O)[C@H]2O)=C1

The same reaction in each source database:
- KEGG: Alditol + NAD+ <=> Aldose + NADH + H+

Names: alditol:NAD+ 1-oxidoreductase; aldose reductase
EC numbers: 1.1.1.21 (aldose reductase)
Source identifiers: KEGG R02819
MetaNetX MNXR147856
